LNPEP (leucyl/cystinyl aminopeptidase)
Signalling relations curated in SPIKE. Organism: Homo sapiens.

Upstream: MYC inhibits (-) LNPEP by transcription regulation. MYC putative target genes [Zeller 2006, PMID 17093053]